Total Synthesis of Viridicatumtoxin B and Analogues Thereof: Strategy Evolution, Structural Revision, and Biological Evaluation
PMC4210137
